Caption: Belfast Health and Social Care Trust Referral Pathway for screened or asymptomatic patients.
Paper: Optimal Management of Peripheral Arterial Disease for the Non-Specialist. ME O'Donnell, et al. Ulster Med J. 2011 Jan;80(1):33-41. PMC3281253, F4
Pathway figure: Belfast Health and Social Care Trust Referral Pathway for screened or asymptomatic patients
